# 2-oxepin-2(3H)-ylideneacetyl-CoA hydrolyase
KEGG reaction R09836

Equation
2-Oxepin-2(3H)-ylideneacetyl-CoA + H2O <=> 3-Oxo-5,6-dehydrosuberyl-CoA semialdehyde

Compounds
  H2O (C00001, H2O)
  3-Oxo-5,6-dehydrosuberyl-CoA semialdehyde (C19946, C29H44N7O19P3S)
  2-Oxepin-2(3H)-ylideneacetyl-CoA (C19975, C29H42N7O18P3S)

Substrate-product pairs
  3-Oxo-5,6-dehydrosuberyl-CoA semialdehyde / 2-Oxepin-2(3H)-ylideneacetyl-CoA (RC02667)

Pathways
  Phenylalanine metabolism (map00360)
  Metabolic pathways (map01100)
  Microbial metabolism in diverse environments (map01120)

Modules
  Phenylacetate degradation, phenylaxetate => acetyl-CoA/succinyl-CoA (M00878)

Enzymes
  3.7.1.17 4,5:9,10-diseco-3-hydroxy-5,9,17-trioxoandrosta-1(10),2-diene-4-oate hydrolase (EC 3.3.2.12)

Orthologs
  oxepin-CoA hydrolase / 3-oxo-5,6-dehydrosuberyl-CoA semialdehyde dehydrogenase (paaZ, K02618): E. coli paaZ
